Pathway: riboflavin biosynthesis
Organism: Methanocorpusculum labreanum (strain ATCC 43576 / DSM 4855 / Z)

Class: Cofactor biosynthesis

Sub-pathway: 2-hydroxy-3-oxobutyl phosphate from D-ribulose 5-phosphate
Step 1 of 1: 3,4-dihydroxy-2-butanone 4-phosphate synthase, gene ribB (Mlab_0396), UniProt A2SQG6, EC 4.1.99.12
  D-ribulose 5-phosphate = (2S)-2-hydroxy-3-oxobutyl phosphate + formate + H(+) [RHEA:18457]
  Cofactors: Mg(2+), Mn(2+)
  Function: Catalyzes the conversion of D-ribulose 5-phosphate to formate and 3,4-dihydroxy-2-butanone 4-phosphate.
  Evidence for the pathway: by sequence model

Sub-pathway: riboflavin from 2-hydroxy-3-oxobutyl phosphate and 5-amino-6-(D-ribitylamino)uracil
Step 1 of 2: 6,7-dimethyl-8-ribityllumazine synthase, gene ribH (Mlab_0395), UniProt A2SQG5, EC 2.5.1.78
  (2S)-2-hydroxy-3-oxobutyl phosphate + 5-amino-6-(D-ribitylamino)uracil = 6,7-dimethyl-8-(1-D-ribityl)lumazine + phosphate + 2 H2O + H(+) [RHEA:26152]
  Function: Catalyzes the formation of 6,7-dimethyl-8-ribityllumazine by condensation of 5-amino-6-(D-ribitylamino)uracil with 3,4-dihydroxy-2-butanone 4-phosphate. This is the penultimate step in the biosynthesis of riboflavin.
  Evidence for the pathway: by sequence model
